Regulator: ALDH1A2
Type: protein
Organism: Homo sapiens
Identifier: O94788
Protein name: Retinal dehydrogenase 2

Targets:
ALDH1A2 up-regulates the quantity of all-trans-retinoic acid (small molecule) by chemical modification. PMID 21621639
ALDH1A2 down-regulates the quantity of retinal (small molecule) by chemical modification. PMID 21621639